Organism: Homo sapiens
Source: CollecTRI2
Regulator class: DNA-binding transcription factor
Content: signed links from curated resources and from text mining of abstracts (ExTRI2); counts in brackets are statements of an increase or a decrease

Activated targets (16):
- ACTG2 (actin gamma 2, smooth muscle): ExTRI2; PMID 21791611
- BBC3 (BCL2 binding component 3): ExTRI2; PMID 22870275
- BCL2L11 (BCL2 like 11): ExTRI2; PMID 26752201
- BRD7 (bromodomain containing 7): ExTRI2; PMID 36285148
- CDKN1A (cyclin dependent kinase inhibitor 1A): ExTRI2 (4 up, 1 down); PMID 17394598, 12468551, 22870275, 29224245
- CNP (2',3'-cyclic nucleotide 3' phosphodiesterase): TRRUST; PMID 20802130
- COL1A2 (collagen type I alpha 2 chain): ExTRI2; PMID 20713358
- EIF4EBP1 (eukaryotic translation initiation factor 4E binding protein 1): ExTRI2; PMID 37496412
- FN1 (fibronectin 1): ExTRI2; PMID 21791611
- NPPC (natriuretic peptide C): ExTRI2, GOA, SIGNOR (4 up, 0 down); PMID 9022669, 20802130
- PPARGC1A (PPARG coactivator 1 alpha): ExTRI2; PMID 30387133
- RPS6KB1 (ribosomal protein S6 kinase B1): ExTRI2; PMID 37496412
- SERPINE1 (serpin family E member 1): ExTRI2; PMID 21791611
- TERT (telomerase reverse transcriptase): ExTRI2; PMID 29224245
- TP53 (tumor protein p53): ExTRI2; PMID 22870275
- UCP1 (uncoupling protein 1): ExTRI2; PMID 30387133

Repressed targets (6):
- LZTS2 (leucine zipper tumor suppressor 2): ExTRI2; PMID 17533171
- TSC22D3 (TSC22 domain family member 3): ExTRI2 (0 up, 3 down); PMID 26752201
- GADD45B (growth arrest and DNA damage inducible beta): ExTRI2 (0 up, 3 down); PMID 17533171
- CDKN2B (cyclin dependent kinase inhibitor 2B): ExTRI2; PMID 29224245
- CSF1R (colony stimulating factor 1 receptor): ExTRI2 (0 up, 2 down); PMID 29228668
- MTOR (mechanistic target of rapamycin kinase): ExTRI2; PMID 29804932

Targets with no sign in the literature, given a positive sign by the database's default rules (3):
- SMAD4 (SMAD family member 4): ExTRI2; PMID 15881652
- SMAD3 (SMAD family member 3): ExTRI2; PMID 15881652
- COL3A1 (collagen type III alpha 1 chain): ExTRI2; PMID 26464165

Regulator: TSC22D1 (TSC22 domain family member 1)
